SynGO synapse annotation of Lrfn4
GO-CAM causal activity model. Organism: Mus musculus.
Rationale: Fig.1: "SALM3 and SALM5 expressed in nonneural cells induce presynaptic differentiation in contacting axons" Fig.2: "SALM3 and SALM5 induce excitatory and inhibitory presynaptic protein clustering" Fig.3: "SALM3 and SALM5 induce the uptake of synaptotagmin lumenal domain antibodies in contacting axons of cocultured neurons" Fig.5: "Overexpression of SALM3 and SALM5 in cultured neurons increases the amount of presynaptic contacts" Fig.6: "Overexpression of SALM3 and SALM5 in cultured neurons increases the amount of excitatory and inhibitory presynaptic contacts". Experimental description: Dissociated culture is of rat species: "Primary hippocampal cultures were prepared from embryonic day 18 rat hippocampi. " 15/01/2018 Pim - Overexpressed SALM5 is of mouse species: "Full-length human SALM1 (aa 1-788), rat SALM2 (aa 1-766), mouse SALM3 (aa 1-636), mouse SALM4 (aa 1-626), and mouse SALM5 (aa 1-719) were subcloned into pEGFP-N1 vector (Clontech)."

Annotated activities:
1. activity of Lrfn4 [RNAi, cell-based assay, confocal microscopy, over expression analysis, patch-clamp recording: PMID 20410109]
   part of: regulation of presynapse assembly (occurs in glutamatergic synapse (part of hippocampal formation)) [PMID 20410109]
2. activity of Lrfn4 [RNAi, cell-based assay, confocal microscopy, over expression analysis, patch-clamp recording: PMID 20410109]
   part of: regulation of presynapse assembly (occurs in GABA-ergic synapse (part of hippocampal formation)) [PMID 20410109]

Gene products: Lrfn4